Gold Compounds
Homo sapiens, Comparative Toxicogenomics Database, MeSH D017612

Gold Compounds results in increased expression of mRNA:
- ABCA2, ABCD1, ABO, ACAN, ACVR2B-AS1, ADAMTS10, ADAMTS2, ADAMTS9-AS1, AGAP1, AGRN, AHI1-DT, CRYBG2, AKR1B10, AMH, AMT, AMZ1, ANAPC2, AP1G2-AS1, APCDD1L-DT, ARHGAP33, ARHGAP40, ARHGEF17-AS1, ARHGEF2, ARID5B, ARSD, ASIC3, ASMTL-AS1, ASXL2, ATP13A2, ATPAF1, ATXN2L, B4GALT1-AS1, BACH1, BAIAP2-DT, BCL2L1, BMPR1B, BMS1P4, BRD3OS, BRSK1, BSDC1, BSG, BTBD3-AS1, BTNL8, C1QL1, C1QTNF1, C1QTNF4, C1RL-AS1, C1S, C2orf92, C3, CA5BP1, CALCOCO1, CALU, CAMSAP1-DT, CATSPERQ, CCBE1, CD74, CDK18, CDYL2, CELF6, CEMIP2, CIDEB, CLEC18C, CLEC4E, CLIP2, CLSTN3, CNTFR-AS1, COL9A2, MT-CO2, CPED1, CRTAC1, CRYBA1, CSF1, CSF2, CTBP2, CTRL, CTSD, CUX1, CXCL2, CXCL3, CYP2D6, DBNDD2, DCD, DDX11, DDX31, DDX3ILA1, DENND1C, DERL3, DISP1, DMPK, DNHD1, DOCK9, DPP9, DPY19L3, DTX3, DUSP8, EDNRA, EEF2, EEF2KMT, EHBP1-AS1, EOLA2-DT, EPB41, ERCC6L2-AS1, ETV4, F8, FAAP20, FABP6, FAM230B, FAM25A, FAM86B3P, FBF1, FECH, FGFBP3, FHIP2B, FHIT, FKBP8, FMN1, FMNL1-DT, FOXO6-AS1, FOXP4, FOXP4-AS1, FXYD5, FZD4-DT, G0S2, G6PC3, GABBR1, GAPVD1, GARS1-DT, GATD1-DT, GDA, GDNF, GFI1B, GGCT, GGT5, GGT7, GML, GOLGA3, GPR137, GPX3, GRTP1-AS1, GSTM2, GSTM4, GTF3C1, GUCD1, GZMB, HDHD3, HERC2P10, HGC6.3, HIF1A-AS1, HIPK1 (PMID 34973136)
- HISLA, HLA-F-AS1, HMGA2-AS1, HMGB4, HNF1A, HOTAIR, HYOU1, IFT70A, IGFN1, IGSF3, IGSF8, IL18BP, IL1A, IL24, IL6, INCA1, IRX2, JAG2, JAK3, JARID2-AS1, KAT7, KCNJ2, KCNK3, KCP, KDM6B, KIAA1328, KIAA1549L, KIFC3, KLC1-AS1, KLF6, KLF7, KLHDC7B, LAMA1, LARP4B-DT, LATS1, LCP1, LENG8-AS1, LIMD2, LIMS2, LINC00173, LINC00174, LINC00605, LINC00641, LINC00839, LINC00954, LINC00958, LINC01089, LINC01094, LINC01176, LINC01252, LINC01310, LINC01355, LINC01397, LINC01433, LINC01436, LINC01475, LINC01526, LINC01547, LINC01750, LINC02032, LINC02243, LINC02263, LINC02595, LINC02613, LINC02687, LINC02690, LINC02728, LINC02757, LINC03124, LINGO1-AS1, LMCD1-AS1, LMF1, LMX1A-AS1, LNROP, LPCAT4, LRPAP1, LST1, LTF, LUCAT1, LURAP1L, MAFTRR, MAP3K5-AS1, MAP3K8, MARK4, MASP2, MAST1, MATN1-AS1, MBD6, MCM3AP-AS1, MED12, MED25, MED4-AS1, MEG3, MIA2-AS1, MINK1, MIR100HG, MIR146A, MIR17HG, MIR4435-2HG, MIRLET7BHG, MLXIPL, MSH3, MSH5, MTVR2, MUC5AC, MUCL3, NALT1, NATD1, NBEAL2, MT-ND2, MT-ND5, NECAB3, NECTIN4, NEK10, NFE2L1-DT, NFIA, NFKB2, NFKBID, NMRAL2P, NOCT, NOS1AP, NOXA1, NPEPPS, NSMCE1-DT, NUP58, NYNRIN, ORM1, P2RX3, P3H2-AS1, P3H3, PALLD-AS1, PANTR1, PARD3, PAX8-AS1, PCAT2, PCAT6, PCDHGA8, PCED1A, PCOTH, PDCD4-AS1, PDPR, PDPR2P, PDXDC2P, PHF12, PHF24, PIP5K1C, PIRAT1, PKD1, PKDCC, PLAC4 (PMID 34973136)
- PLBD2, PLD3, PLK1, PLLP, PLSCR3, PNKD, PNMA8B, PNPLA2, POFUT2, POM121L1P, PPIP5K1, PRICKLE3, PRKD3-DT, PROM2, PRSS27, PSG1, PTGES2-DT, PTGS1, PTGS2, PTPRCAP, PTPRG, PTPRG-AS1, PTX3, PVRIG, RAB11B, RABGAP1, RABL2A, RARB, RASD2, RASSF3, RASSF4, RBCK1, RDM1P5, RGS5, RHOG, RNF207, RNF213-AS1, RREB1, RRM2, RUNX1, RUNX2, S100A1, SAMD4A, SAMD4A-AS1, SAMD4B, SCAMP4, SCEL-AS1, SEC16A, SERINC2, SETBP1-DT, SF3B4, SGK1, SGMS1-AS1, SGO1-AS1, SH3BGRL3, SH3TC2, SH3TC2-DT, SIRT2, SLC12A5, SLC15A1, SLC16A13, SLC18B1, SLC25A30-AS1, SLC38A2-AS1, SLC43A3, SLC7A11-AS1, SLC9A1, SLC9A3-AS1, SLIT3-AS1, SMCR6, SMDT1, SMG7, SNORA16B, SNORD51, SOS1, SPANXA2-OT1, SPATA13, SPDEF, SPRY4, SPTAN1, SPTBN2, SRGAP2, SRPK3, SSC5D, SSH3, ST7L, STAG3L2, STARD13, STARD4-AS1, STEAP1B-AS1, STRADA, STS, STX11, STX1B, STXBP2, SYNE4, SYP-AS1, SYT14, SZT2, TBCB, TCERG1L-AS1, THAP9-AS1, THNSL2, TM6SF2, TMED2-DT, TMEM139-AS1, TMEM165, TMEM278, TMEM52, TMEM88, TMEM89, TNF, TNFAIP3, TNFAIP6, TNFRSF13C, TOX2, TP53TG3C, TPT1-AS1, TRIM16L, TRIM3, TRIM39, TSNARE1, TSPAN14, TUT4, UCP2, UVSSA, VAC14, VASH1, VPS11, VPS13A-AS1, WARS2-IT1, ZC3H12A, ZC3H18-DT, ZFYVE28, ZKSCAN7-AS1, ZNF213-AS1, ZNF430, ZNF550, ZNF589, ZYX (PMID 34973136)
- EGR1, TICAM1 (PMID 30096344)

Gold Compounds results in decreased expression of mRNA:
- ACKR5, ADO, ANKRD20A5P, ANKRD26P3, ATP5PB, BBS12, BCL10, BLTP3A, C1orf226, C8orf76, CARD17P, CASK, CAV3, CCDC148, CCDC150, CCDC18, CCZ1, CDC42, CDKN1B, CENPW, CGGBP1, CHRNB3, CISH, CLSPN, CNOT4, CNTRL, COA4, COA6, COPB2-DT, COX5A, CRLF1, CTSS, CXCL14, DHFR2, DNAAF2, DNAI4, DUT, EDEM3, EIF2S1, ERP44, EVPLL, FAM182B, FNBP1, FOS, FOXS1, FRG1, GAL3ST1, GLIS2, GPATCH11, GPR132, GRM3-AS1, GTF2A1, H1-5, H4C11, H4C15, H4C6, HBS1L, HERC6, HMGN2, HNRNPLL, HOXB7, HPS6, HSPE1, IGF2-AS, ISLR2, JPT1P1, KCTD21, KLHL14, KPNA5, LINC01063, LINC01556, LINC01778, LINC02532, LINC02611, LINC02615, LNC-LBCS, LONP2, LRIF1, LRRC10B, LRRCC1, LYPD1, SAXO6, MIR99AHG, MRPL1, MRPS30-DT, MRTFA, MSL3, MYB, NCAM2, NEK2, NEK4, NFATC2, NFU1, NGRN, NHS-AS1, NKX6-2, NPY1R, NR3C1, NRAD1, NSA2, NSL1, PAK2, PDCD5, POLB, PRG3, PSMB10, PTPN18, PTTG3P, RAB21, RPL17, RUFY3, SAMD13, SBNO1-AS1, SCML2, SCN2A, SERBP1, SIRPB1, SKA3, SLC35A3, SMARCA5, SMCHD1, SMIM10L1, TZMP1, SMIM32, SNHG7, SNORA28, SNORA30, SNORA79, SNRPD3, SOX2, SP140, SPEF2, SRP19, SRP9, ST13, STEAP1, SUGT1P1, TAF1, TAF1A, TAF3, TBX15, TCAIM, TERF1, THSD1, TKTL1, TLCD4-RWDD3, TMEM144, TP53TG1, TRAPPC13, TRIM14 (PMID 34973136)
- TXLNG, UBAP2, WDR31, WDR89, WNT2B, ZBED5-AS1, ZC2HC1A, ZMYM6, ZNF23, ZNF251, ZNF331, ZNF367, ZNF382, ZNF48, ZNF487, ZNF571, ZNF717, ZNF833P, ZSCAN29, ZUP1 (PMID 34973136)

Gold Compounds results in decreased methylation of gene:
- BCL2L1, BLTP3B, C1QL1, CCBE1, CD44, COL9A2, CYP2R1, ETS1, FCMR, G0S2, G6PC3, G6PD, GOLGB1, ICAM5, KDM6B, KLF6, LAMA1, LENG8, MARK4, MINK1, MRPL2, NBEAL2, NFIB, NFKBID, NRP2, PFKFB3, PHF12, PLK1, PNKD, POFUT2, PRICKLE3, PTGS2, PTPRG, RAB11B, RUNX2, SEC16A, SGK1, SLC12A5, SPRY4, TBCB, TMPRSS2, VPS11, ZFYVE28 (PMID 34973136)

Gold Compounds results in decreased methylation of promoter:
- AGAP1, AMT, ARHGEF1, BSG, CALU, CCND1, COL7A1, CXCL3, EID2B, G0S2, GDA, GDNF, GIGYF1, GOLGA3, KDM6B, LATS1, LIMS2, LPCAT4, NFKB2, NRP2, NUP188, PARD3, PHF12, PLK1, PNKD, RASD2, RUNX1, SHB, SLC16A13, SMG7, STIM1, UCP2, VPS11 (PMID 34973136)

Gold Compounds results in increased methylation of gene:
- BCL10, CDC42, CRLF1, FBXO31, FNBP1, FRAT1, FXR1, GAL3ST1, GUCY1B1, HMGN2, KCTD21, KLHL14, PSMB10, RBMS1, SMARCA5, SRP9, TRIM14, WNT2B (PMID 34973136)

Gold Compounds results in increased methylation of promoter:
- CNOT4, FOS, FOXS1, KDM6A, LCA5, LRRC10B, PSMG4, ZNF331, ZNF48 (PMID 34973136)

Gold Compounds results in increased activity of protein:
- CASP3, CASP9 (PMID 20209498)

Gold Compounds results in increased expression of protein:
- BAX (PMID 20209498)

Gold Compounds results in decreased expression of protein:
- BCL2 (PMID 20209498)

Gold Compounds results in increased methylation of 3' UTR:
- NGRN (PMID 34973136)

Interactions in context:
- [Gold Compounds co-treated with TNF protein] results in increased expression of BCL10 mRNA (PMID 30096344)
- [Gold Compounds co-treated with TNF protein] results in increased expression of BCL2A1 mRNA (PMID 30096344)
- [Gold Compounds co-treated with TNF protein] results in increased expression of BCL3 mRNA (PMID 30096344)
- [Gold Compounds co-treated with TNF protein] results in increased expression of BIRC2 mRNA (PMID 30096344)
- [Gold Compounds co-treated with TNF protein] results in increased expression of BIRC3 mRNA (PMID 30096344)
- [Gold Compounds co-treated with TNF protein] results in increased expression of CASP4 mRNA (PMID 30096344)
- [Gold Compounds co-treated with TNF protein] results in increased expression of CASP5 mRNA (PMID 30096344)
- [Gold Compounds co-treated with TNF protein] results in increased expression of CASP7 mRNA (PMID 30096344)
- [Gold Compounds co-treated with TNF protein] results in increased expression of CCL2 mRNA (PMID 30096344)
- [Gold Compounds co-treated with TNF protein] results in increased expression of CD40 mRNA (PMID 30096344)
- [Gold Compounds co-treated with TNF protein] results in increased expression of CSF1 mRNA (PMID 30096344)
- [Gold Compounds co-treated with TNF protein] results in increased expression of CSF2 mRNA (PMID 30096344)
- [Gold Compounds co-treated with TNF protein] results in increased expression of CXCL8 mRNA (PMID 30096344)
- [Gold Compounds co-treated with TNF protein] results in increased expression of DAPK1 mRNA (PMID 30096344)
- Gold Compounds results in decreased expression of and results in decreased phosphorylation of EGFR protein (PMID 20209498)
- [Gold Compounds co-treated with TNF protein] results in increased expression of FAS mRNA (PMID 30096344)
- [Gold Compounds co-treated with TNF protein] results in decreased expression of FOS mRNA (PMID 30096344)
- [Gold Compounds co-treated with TNF protein] results in increased expression of GADD45A mRNA (PMID 30096344)
- [Gold Compounds co-treated with TNF protein] results in decreased expression of HMOX1 mRNA (PMID 30096344)
- [Gold Compounds co-treated with TNF protein] results in increased expression of ICAM1 mRNA (PMID 30096344)
- [Gold Compounds co-treated with TNF protein] results in increased expression of IKBKE mRNA (PMID 30096344)
- [Gold Compounds co-treated with TNF protein] results in increased expression of IL12A mRNA (PMID 30096344)
- [Gold Compounds co-treated with TNF protein] results in increased expression of IL1A mRNA (PMID 30096344)
- [Gold Compounds co-treated with TNF protein] results in increased expression of IL1B mRNA (PMID 30096344)
- [Gold Compounds co-treated with TNF protein] results in increased expression of IL6 mRNA (PMID 30096344)
- [Gold Compounds co-treated with TNF protein] results in increased expression of IRAK2 mRNA (PMID 30096344)
- [Gold Compounds co-treated with TNF protein] results in increased expression of LTB mRNA (PMID 30096344)
- [Gold Compounds co-treated with TNF protein] results in increased expression of MCL1 mRNA (PMID 30096344)
- [Gold Compounds co-treated with TNF protein] results in increased expression of MMP9 mRNA (PMID 30096344)
- [Gold Compounds co-treated with TNF protein] results in increased expression of MYD88 mRNA (PMID 30096344)
- [Gold Compounds co-treated with TNF protein] results in increased expression of NFKB1 mRNA (PMID 30096344)
- [Gold Compounds co-treated with TNF protein] results in increased expression of NFKB2 mRNA (PMID 30096344)
- [Gold Compounds co-treated with TNF protein] results in increased expression of NFKBIA mRNA (PMID 30096344)
- [Gold Compounds co-treated with TNF protein] results in increased expression of RELA mRNA (PMID 30096344)
- [Gold Compounds co-treated with TNF protein] results in increased expression of RELB mRNA (PMID 30096344)
- [Gold Compounds co-treated with TNF protein] results in increased expression of RIPK2 mRNA (PMID 30096344)
- [Gold Compounds co-treated with TNF protein] results in increased expression of TANK mRNA (PMID 30096344)
- [Gold Compounds co-treated with TNF protein] results in increased expression of TLR3 mRNA (PMID 30096344)
- [Gold Compounds co-treated with TNF protein] results in increased expression of TLR7 mRNA (PMID 30096344)
- [Gold Compounds co-treated with TNF protein] results in increased expression of TNFAIP3 mRNA (PMID 30096344)
- [Gold Compounds co-treated with TNF protein] results in increased expression of TNF mRNA (PMID 30096344, 30096344)
- [Gold Compounds co-treated with TNF protein] results in increased expression of TNFRSF9 mRNA (PMID 30096344)
- [Gold Compounds co-treated with TNF protein] results in increased expression of TNFSF4 mRNA (PMID 30096344)
- [Gold Compounds co-treated with TNF protein] results in increased expression of TRADD mRNA (PMID 30096344)

Effects on cell and tissue processes:
- [Gold Compounds results in increased negative regulation of mitotic cell cycle phase transition] which results in increased mitotic S phase, in A549 Cells (PMID 30096344)
- Gold Compounds results in increased negative regulation of cell population proliferation, in Hep G2 Cells (PMID 30096344)
- Gold Compounds results in increased negative regulation of cell population proliferation, in A549 Cells (PMID 30096344)
- Gold Compounds results in increased negative regulation of cellular metabolic process, in Kidney Tubules, Proximal, Epithelial Cells, Cell Line, Transformed (PMID 34973136)
- Gold Compounds results in increased negative regulation of mitotic cell cycle phase transition, in A549 Cells (PMID 30096344)
- [morin results in increased reduction of Gold Compounds] which results in increased positive regulation of apoptotic process, in MCF-7 Cells (PMID 25446498)
